Organism: Homo sapiens
Category: Metabolite Pathway / Metabolic

Proteins
Solute carrier organic anion transporter family member 1B1 (SLCO1B1, Q9Y6L6)

Compounds and other labels in the diagram
Liver; Pirbuterol

Description
Pirbuterol is a drug that is not metabolized by the human body as determined by current research and biotransformer analysis. Pirbuterol passes through the liver and is then excreted from the body mainly through the kidney.

References
PMID 29126136, PMID 10358072, PMID 10601278, PMID 10644574

Pathway: Pirbuterol Drug Metabolism (SMP0130756, PW132424)